3,5-diethoxycarbonyl-1,4-dihydrocollidine
Rattus norvegicus, Comparative Toxicogenomics Database, MeSH C530773

Interactions in context:
- [3,5-diethoxycarbonyl-1,4-dihydrocollidine co-treated with Allylisopropylacetamide] results in increased expression of INS1 protein (PMID 21889565)
